NEBL (nebulette)
Signalling relations curated in SPIKE. Organism: Homo sapiens.

- Interacts with: SMURF2 (Y2H) [PMID 18157088]; TRIM63 (Y2H) [PMID 18157088]; ZYX (IP) [PMID 16713569]